Pathway figure: Mechanistic Advances in Hypoglycemic Effects of Natural Polysaccharides: Multi-Target Regulation of Glycometabolism and Gut Microbiota Crosstalk
Paper: Mechanistic Advances in Hypoglycemic Effects of Natural Polysaccharides: Multi-Target Regulation of Glycometabolism and Gut Microbiota Crosstalk. Liquan Zhou, et al. Molecules. 2025 May;30(9). PMC12073636, F1
Candidate Homo sapiens genes, from OCR of the figure and alias matching: NPS, MUC2, TLR4, MYD88, INS

Caption: Some mechanisms of NPs regulating gut microbiota and metabolic–inflammatory pathways
